# cytochrome P450 family 4 subfamily F
KEGG ortholog K00490
Symbol: CYP4F
EC: 1.14.14.1

[Functional classification]
- KEGG Orthology (KO) > Brite Hierarchies > Protein families: metabolism > Cytochrome P450
- Enzymes > 1. Oxidoreductases > 1.14  Acting on paired donors, with incorporation or reduction of molecular oxygen > 1.14.14  With reduced flavin or flavoprotein as one donor, and incorporation of one atom of oxygen into the other donor > 1.14.14.1  unspecific monooxygenase
- Cytochrome P450 > Cytochrome P450, animal type > CYP4 family

[Genes in model organisms]
- Homo sapiens (human): CYP4F8, CYP4F22, CYP4F3, CYP4F11, CYP4F2
- Mus musculus (house mouse): Cyp4f15, Cyp4f13, Cyp4f17, Cyp4f40, Cyp4f14, Cyp4f37, Cyp4f16, Cyp4f18
- Rattus norvegicus (rat): Cyp4f6, Cyp4f4, Cyp4f5, Cyp4f18, Cyp4f17, Cyp4f40, Cyp4f1, Cyp4f37
- Danio rerio (zebrafish): cyp4f3

[References]
- Chen L and Hardwick JP. Identification of a new P450 subfamily, CYP4F1, expressed in rat hepatic tumors. Arch Biochem Biophys 300:18-23 (1993) PMID:8424651 [CYP4F1]
- Kawashima H and Strobel HW. cDNA cloning of three new forms of rat brain cytochrome P450 belonging to the CYP4F subfamily. Biochem Biophys Res Commun 217:1137-44 (1995) PMID:8554568 [CYP4F4 CYP4F5 CYP4F6]
